# Perphenazine maleate (JP19)
KEGG drug D02037
Also called: PZC (TN)

Properties
Formula: C21H26ClN3OS. (C4H4O4)2
Exact mass: 635.1704
Mol weight: 636.11

Efficacy
Antipsychotic, Dopamine D2 receptor antagonist

Targets
DRD2

Pathways of the targets
Neuroactive ligand-receptor interaction (hsa04080)
Dopaminergic synapse (hsa04728)

Metabolism
Enzyme: CYP2D6

Class
Neuropsychiatric agent
DG01478  Dopamine antagonist
DG01474  Dopamine D2-receptor antagonist
DG03200  Antipsychotic agent
DG01905  Phenothiazine antipsychotics
Metabolizing enzyme substrate
DG01644  CYP2D6 substrate

Classification
Anatomical Therapeutic Chemical (ATC) classification > N NERVOUS SYSTEM > N05 PSYCHOLEPTICS > N05A ANTIPSYCHOTICS > N05AB Phenothiazines with piperazine structure > N05AB03 Perphenazine
USP drug classification > Antipsychotics > 1st Generation/Typical > Perphenazine
Therapeutic category of drugs in Japan > 1  Agents affecting nervous system and sensory organs > 11  Agents affecting central nervous system > 117  Psychotropics > 1172  Phenothiazines
Drug groups > Neuropsychiatric agent > DG01478  Dopamine antagonist > DG01474  Dopamine D2-receptor antagonist > DG00875  Perphenazine
Drug groups > Neuropsychiatric agent > DG03200  Antipsychotic agent > DG01905  Phenothiazine antipsychotics > DG00875  Perphenazine
Drug groups > Metabolizing enzyme substrate > DG01644  CYP2D6 substrate > DG00875  Perphenazine
Target-based classification of drugs > G Protein-coupled receptors > Rhodopsin family > Dopamine > DRD2
Drugs listed in the Japanese Pharmacopoeia > Chemicals
Drug metabolizing enzymes and transporters [br08309.html] > Drug metabolizing enzymes
Pharmacogenomic biomarkers [br08341.html] > Polymorphisms and mutations affecting drug response

Comment
Phenothiazine derivative
Same as: C13540
Therapeutic category: 1172
ATC code: N05AB03
Chemical structure group: DG00875
Product (DG00875): D00503<JP/US> D02037<JP> D04038<JP> D04965<JP>

Cross-references
PubChem: 7849099
ChEBI: 34912
LigandBox: D02037
